# HisR regulon

Organism: Bacillus subtilis subsp. subtilis str. 168
Source: RegPrecise 3
Regulator type: Transcription factor
Regulation mode: repressor
Size: 9 genes in 2 operons
Method: comparative genomics reconstruction; positions are relative to the first gene's start codon

Regulated operons:
- hisZ-hisG-hisD-hisB-hisH-hisA-hisF-hisIE. Site: CATATTAGCGAACTAAAGGA at -65 (score 5.3). Genes: hisZ (BSU34930): ATP phosphoribosyltransferase regulatory subunit (EC 2.4.2.17); hisG (BSU34920): ATP phosphoribosyltransferase catalytic subunit (EC 2.4.2.17); hisD (BSU34910): Histidinol dehydrogenase (EC 1.1.1.23); hisB (BSU34900): Imidazoleglycerol-phosphate dehydratase (EC 4.2.1.19); hisH (BSU34890): Imidazole glycerol phosphate synthase amidotransferase subunit (EC 2.4.2.-); hisA (BSU34880): Phosphoribosylformimino-5-aminoimidazole carboxamide ribotide isomerase (EC 5.3.1.16); hisF (BSU34870): Imidazole glycerol phosphate synthase cyclase subunit (EC 4.1.3.-); hisIE (BSU34860): Phosphoribosyl-AMP cyclohydrolase (EC 3.5.4.19) / Phosphoribosyl-ATP pyrophosphatase (EC 3.6.1.31).
- yuiF. Site: TACATTAGCAAACTAAAGGA at -39 (score 5.7). Genes: yuiF (BSU32040): Histidine permease.

Biological process: Histidine biosynthesis
Effector: Histidine
Regulator family: TrpR
Regulator locus tag: BSU06580
Regulog: HisR - Bacillales
